Beta3 integrin cell surface interactions
Source: NCI Pathway Interaction Database, through Pathway Commons. Organism: Homo sapiens.
Genes (43): CCN1, CD47, COL1A1, COL1A2, COL4A1, COL4A2, COL4A3, COL4A4, COL4A5, COL4A6, EDIL3, F11R, FBN1, FGA, FGB, FGG, FN1, HMGB1, IBSP, ITGA2B, ITGAV, ITGB3, KDR, L1CAM, LAMA4, LAMB1, LAMC1, PDGFB, PDGFRB, PECAM1, PLAU, PLAUR, PVR, SDC1, SDC4, SPHK1, SPP1, TGFBI, TGFBR2, THBS1, THY1, VEGFA, VTN
These relations were computed from reaction records, so a cited paper may support only one of the underlying steps.

Network:
Found in complexes with one another: CD47, COL4A1, ITGAV, ITGB3 [PMID 2478219, 7532190, 7691831, 8798654, 9169439, 9256478 and 19 more].
Found in complexes with one another: FGA, FGB, FGG, ITGA2B, ITGB3 [PMID 8132607, 8663236, 9030514, 9169439, 10429193, 10684262 and 6 more].
Found in complexes with one another: ITGAV, ITGB3, LAMA4, LAMB1, LAMC1 [PMID 10671376, 14681455, 16824487, 17453709].
Found in complexes with one another: COL1A1, COL1A2, ITGAV, ITGB3 [PMID 1916105, 14681455, 17876790].
Found in complexes with one another: CD47, COL4A2, ITGAV, ITGB3.
Found in complexes with one another: CD47, COL4A3, ITGAV, ITGB3 [PMID 12682293].
Found in complexes with one another: CD47, COL4A4, ITGAV, ITGB3.
Found in complexes with one another: CD47, COL4A5, ITGAV, ITGB3.
Found in complexes with one another: CD47, COL4A6, ITGAV, ITGB3.
Found in complexes with one another: FN1, ITGA2B, ITGB3 [PMID 10684262].
Found in complexes with one another: ITGAV, ITGB3, KDR, VEGFA [PMID 13678960].
Found in complexes with one another: ITGAV, ITGB3, PDGFB, PDGFRB [PMID 7679113, 11331882, 14681455, 15207811, 18483217].
Found in complexes with one another: ITGAV, ITGB3, PECAM1, SPHK1.
Found in complexes with one another: ITGAV, ITGB3, PLAU, PLAUR [PMID 1689240, 3920216, 10092105, 10537314, 10722842, 14681455 and 7 more].
Found in complexes with one another: ITGAV, ITGB3, SDC4, THY1.
Found in complexes with one another: CD47, ITGA2B, ITGB3, THBS1 [PMID 2478219, 9169439, 10429193].
Found in complexes with one another: ITGA2B, ITGB3, VTN [PMID 10835423].
Found in complexes with one another: CCN1, ITGAV, ITGB3 [PMID 11287419].
Found in complexes with one another: EDIL3, ITGAV, ITGB3.
Found in complexes with one another: F11R, ITGAV, ITGB3 [PMID 11171323, 12750158].
Found in complexes with one another: FBN1, ITGAV, ITGB3.
Found in complexes with one another: HMGB1, ITGAV, ITGB3.
Found in complexes with one another: IBSP, ITGAV, ITGB3.
Found in complexes with one another: ITGAV, ITGB3, L1CAM.
Found in complexes with one another: ITGAV, ITGB3, PVR.
Found in complexes with one another: ITGAV, ITGB3, SDC1.
Found in complexes with one another: ITGAV, ITGB3, SPP1 [PMID 7532190, 9256478, 16005200].
Found in complexes with one another: ITGAV, ITGB3, TGFBI.
Found in complexes with one another: ITGAV, ITGB3, TGFBR2.
Found in complexes with one another: FGA, FGB, FGG, ITGAV.
Found in complexes with one another: FN1, ITGAV.
Found in complexes with one another: ITGAV, VTN [PMID 1694173, 10835423].